Pathway: glycerophospholipid metabolism
Organism: Methanothrix thermoacetophila (strain DSM 6194 / JCM 14653 / NBRC 101360 / PT) (Methanosaeta thermophila)

Class: Membrane lipid metabolism

Member: Digeranylgeranylglycerophospholipid reductase, gene Mthe_0044, UniProt A0B573, EC 1.3.7.11
  a 2,3-bis-O-(geranylgeranyl)-sn-glycerol 1-phospholipid + 8 reduced 2[4Fe-4S]-[ferredoxin] + 16 H(+) => a 2,3-bis-O-phytanyl-sn-glycerol 1-phospholipid + 8 oxidized 2[4Fe-4S]-[ferredoxin] [RHEA:54324]
  2,3-bis-O-(geranylgeranyl)-sn-glycerol 1-phosphate + 8 reduced 2[4Fe-4S]-[ferredoxin] + 16 H(+) => 2,3-bis-O-(phytanyl)-sn-glycerol 1-phosphate + 8 oxidized 2[4Fe-4S]-[ferredoxin] [RHEA:36159]
  a 2,3-bis-O-(geranylgeranyl)-sn-glycerol 1-phospholipid + 8 AH2 => a 2,3-bis-O-phytanyl-sn-glycerol 1-phospholipid + 8 A [RHEA:64376]
  CDP-2,3-bis-O-(geranylgeranyl)-sn-glycerol + 8 AH2 => CDP-2,3-bis-O-(phytanyl)-sn-glycerol + 8 A [RHEA:84207]
  archaetidylserine + 8 AH2 => 2,3-bis-O-phytanyl-sn-glycero-3-phospho-L-serine + 8 A [RHEA:84215]
  Cofactors: FAD
  Evidence for the pathway: by sequence model
Member: Digeranylgeranylglyceryl phosphate synthase, gene Mthe_1142, UniProt A0B8A0, EC 2.5.1.42
  sn-3-O-(geranylgeranyl)glycerol 1-phosphate + (2E,6E,10E)-geranylgeranyl diphosphate = 2,3-bis-O-(geranylgeranyl)-sn-glycerol 1-phosphate + diphosphate [RHEA:18109]
  Cofactors: Mg(2+)
  Location: Cell membrane; Multi-pass membrane protein
  Function: Prenyltransferase that catalyzes the transfer of the geranylgeranyl moiety of geranylgeranyl diphosphate (GGPP) to the C2 hydroxyl of (S)-3-O-geranylgeranylglyceryl phosphate (GGGP). This reaction is the second ether-bond-formation step in the biosynthesis of archaeal membrane lipids.
  Evidence for the pathway: by sequence model
Member: Geranylgeranylglyceryl phosphate synthase, gene Mthe_1238, UniProt A0B8J3, EC 2.5.1.41
  sn-glycerol 1-phosphate + (2E,6E,10E)-geranylgeranyl diphosphate = sn-3-O-(geranylgeranyl)glycerol 1-phosphate + diphosphate [RHEA:23404]
  Cofactors: Mg(2+)
  Location: Cytoplasm
  Evidence for the pathway: by sequence model
Member: CDP-archaeol synthase, gene carS (Mthe_1386), UniProt A0B8Y7, EC 2.7.7.67
  2,3-bis-O-(geranylgeranyl)-sn-glycerol 1-phosphate + CTP + H(+) = CDP-2,3-bis-O-(geranylgeranyl)-sn-glycerol + diphosphate [RHEA:25690]
  Cofactors: Mg(2+)
  Location: Cell membrane; Multi-pass membrane protein
  Function: Catalyzes the formation of CDP-2,3-bis-(O-geranylgeranyl)-sn-glycerol (CDP-archaeol) from 2,3-bis-(O-geranylgeranyl)-sn-glycerol 1-phosphate (DGGGP) and CTP. This reaction is the third ether-bond-formation step in the biosynthesis of archaeal membrane lipids.
  Evidence for the pathway: by sequence model
Member: Glycerol-1-phosphate dehydrogenase [NAD(P)+], gene egsA (Mthe_0219), UniProt A0B5P3, EC 1.1.1.261
  sn-glycerol 1-phosphate + NAD(+) = dihydroxyacetone phosphate + NADH + H(+) [RHEA:21412]
  sn-glycerol 1-phosphate + NADP(+) = dihydroxyacetone phosphate + NADPH + H(+) [RHEA:21416]
  Cofactors: Zn(2+)
  Location: Cytoplasm
  Evidence for the pathway: by sequence model
